nr1d2a, nuclear receptor subfamily 1, group D, member 2a (Danio rerio)
============================================================

Lipid-related gene in the LIPID MAPS Proteome Database (LMP011718). Gene ID 402815. UniProt B3DHW0.

Synonyms: reverbb1
Similarity: Belongs to the nuclear hormone receptor family.
Similarity: Contains nuclear receptor DNA-binding domain.
GO function: sequence-specific DNA binding (IEA); steroid hormone receptor activity (IEA); thyroid hormone receptor activity (IEA); zinc ion binding (IEA)
GO component: nucleus (IEA)
Domains: Nuclear hormone receptor, ligand-binding; Nuclear hormone receptor, ligand-binding, core; Steroid hormone receptor; Thyroid hormone receptor; Zinc finger, NHR/GATA-type; Zinc finger, nuclear hormone receptor-type